sodium arsenite
Canis lupus familiaris, Comparative Toxicogenomics Database, MeSH C017947

Sodium arsenite results in decreased activity of protein:
- GSR (PMID 18163546)

Sodium arsenite results in increased expression of protein:
- HSP70 (PMID 31940135)

Interactions in context:
- [monoisoamyl-2,3-dimercaptosuccinate co-treated with Succimer] inhibits the reaction [sodium arsenite results in decreased activity of GSR protein] (PMID 18163546)
- monoisoamyl-2,3-dimercaptosuccinate inhibits the reaction [sodium arsenite results in decreased activity of GSR protein] (PMID 18163546)
- carvacrol promotes the reaction [sodium arsenite results in increased expression of HSP70 protein] (PMID 31940135)
- leucinostatin A promotes the reaction [sodium arsenite results in increased expression of HSP70 protein] (PMID 31940135)
